MNXR185506: formylglycine-generating enzyme

Reaction: hydrogen sulfide + L-3-oxoalanine residue + Disulfides + H2O = an [L-cysteine desulfurase] + 2 Thiols + O2
Not balanced or not checked.
Compounds:
- hydrogen sulfide (MNXM1366460; chebi:29919), HS, charge -1, SMILES [H][S-]
- L-3-oxoalanine residue (MNXM148776; chebi:85621), C3H3NO2*2, charge 0, SMILES [*]N[C@@H](C=O)C([*])=O
- Disulfides (MNXM729961; seedM:cpd26977), S2*2, charge 0, SMILES [*]SS[*]
- H2O (WATER; mnx:WATER), H2O, charge 0, SMILES [H]O[H]
- an [L-cysteine desulfurase] (MNXM6308; metacycM:L-Cysteine-Desulfurases), C3H5NOS*2, charge 0, SMILES [*]N[C@@H](CS)C([*])=O
- Thiols (MNXM683597; seedM:cpd28262), HS*, charge 0, SMILES [*]S[H]
- O2 (MNXM735438; chebi:15379), O2, charge 0, SMILES O=O
EC numbers: 1.8.3.7 (formylglycine-generating enzyme)

The same reaction in each source database:
- ModelSEED rxn44053: O2 + L-Cysteine-Desulfurases + 2 Thiols = H2O + 2 H+ + H2S + Disulfides + Protein-formylglycine
